G-protein coupled estrogen receptor 1
KEGG ortholog K04246
Symbol: GPER1, GPR30

[Pathways]
- Endocrine resistance (map01522)
- Hormone signaling (map04081)
- Estrogen signaling pathway (map04915)
- GnRH secretion (map04929)

[Functional classification]
- KEGG Orthology (KO) > Brite Hierarchies > Protein families: signaling and cellular processes > G protein-coupled receptors
- G protein-coupled receptors > Rhodopsin family > Others > Estrogen

[Genes in model organisms]
- Homo sapiens (human): GPER1
- Mus musculus (house mouse): Gper1
- Rattus norvegicus (rat): Gper1
- Danio rerio (zebrafish): gper1

[Cross-references]
- GO: 0030284 0017082
- TC: 9.A.14.13.19

[References]
- Feng Y and Gregor P. Cloning of a novel member of the G protein-coupled receptor family related to peptide receptors. Biochem Biophys Res Commun 231:651-4 (1997) PMID:9070864
- Prossnitz ER and Barton M. The G-protein-coupled estrogen receptor GPER in health and disease. Nat Rev Endocrinol 7:715-26 (2011) doi:10.1038/nrendo.2011.122
